Data on one enzyme class from the literature (BRENDA)

Steglich, M.; Hofmann, J.D.; Helmecke, J.; Sikorski, J.; Spröer, C.; Riedel, T.; Bunk, B.; Overmann, J.; Neumann-Schaal, M.; Nübel, U. Convergent loss of ABC transporter genes from Clostridioides difficile genomes is associated with impaired tyrosine uptake and p-cresol production (2018), Front. Microbiol., 9, 901 .
Organisms: Clostridioides difficile, Clostridioides difficile R20291
Natural substrates and products: ATP + H2O + L-tyrosinyl-[tyrosine-binding protein][side 1] => ADP + phosphate + L-tyrosine[side 2] + [tyrosine-binding protein][side 1] [Clostridioides difficile, Clostridioides difficile R20291]
Substrates and products: ATP + H2O + L-phenylalaninyl-[tyrosine-binding protein][side 1] => ADP + phosphate + L-phenylalanine[side 2] + [tyrosine-binding protein][side 1] [Clostridioides difficile, Clostridioides difficile R20291]
Function: physiological function (the loss of genes encoding the substrate-binding protein and the ATP-binding protein is strongly associated with the reduced uptake of tyrosine and production of derived Stickland fermentation products, including p-cresol) [Clostridioides difficile]
Localisation: membrane (integral membrane protein) [Clostridioides difficile]
Variants: frequent, convergent loss of genes encoding the substrate-binding protein and the ATP-binding protein of an ATP-binding cassette (ABC) transporter from the genomes of unrelated Clostridioides difficile strains. The genomic deletion is strongly associated with the reduced uptake of tyrosine and phenylalanine and production of derived Stickland fermentation products, including p-cresol. The transporter gene loss does not measurably affect bacterial growth or production of enterotoxins. The gene deletion has occurred multiple times in diverse clonal lineages of Clostridioides difficile, with a particularly high prevalence in ribotype 027 isolates [Clostridioides difficile]
Molecular weight: 28049 Da (ATP-binding protein, calculation from sequence) [Clostridioides difficile]; 36970 Da (substrate-binding lipoprotein, calculation from sequence) [Clostridioides difficile]

Enzyme: EC 7.4.2.13: ABC-type tyrosine transporter.
Steglich 2018, Protein: A0A8E2P6N8, A0A489KKB9 (C9YJQ5 i.e. substrate-binding lipoprotein, C9YJQ6 i.e. ATP-binding protein) [Clostridioides difficile, Clostridioides difficile R20291]
Steglich 2018, Names used: CDR20291_0805 (gene name substrate-binding lipoprotein) [Clostridioides difficile]; CDR20291_0806 (gene name, ATP-binding protein) [Clostridioides difficile]